Resistance to Dopamine Agonists in Pituitary Tumors: Molecular Mechanisms
Resistance to Dopamine Agonists in Pituitary Tumors: Molecular Mechanisms. Claudia Pivonello, et al. Front Endocrinol (Lausanne). 2021;12:791633. PMC8789681, F1

Molecular mechanisms underpinning the DAs resistance in PRL- and GH-secreting PitNET. 1) The gene variant NcoI T+ of the synonymous polymorphism NcoI, consisting in a cytosine to thymine (NcoI C/T) transition at position 957, leads to a decreased D2DR mRNA stability and synthesis through a putative alteration in the receptor mRNA folding, conferring resistance to the antitumoral action of CAB in PRL-secreting PitNET; 2) Estrogens may affect the D2S/D2L ratio tumors, increasing the expression of D2L and therefore affecting the efficacy of DAs treatment in PRL-secreting PitNET; 3) D2DR in PRL-secreting PitNET cell model and primary cultures of nonfunctioning PitNET triggers the β-arrestin 2-mediated PKB dephosphorylation inducing antiproliferative effect and the lack of β-arrestin 2 induces DAs resistance in nonfunctioning PitNET; 4) FLNA is involved in the regulation of D2DR membrane expression and signalling. Indeed, FLNA anchorage and expression of D2DR on the plasma membrane, by controlling D2DR fate towards recycling processes or degradation in PRL- and GH-secreting PitNET; 5) D2DR activates ROCK/LIMK pathway with consequent inactivation of the protein cofilin resulting in a loss of its ability to bind the actin and, thus, promoting cell migration and invasion; 6) miR-93-5p targets Smad7, a negative regulator of TGF-β1/Smad signalling, sustaining the TGF-β1-induced fibrosis in PRL-secreting PitNET. Alongside, miR-93-5p down-regulates p21 inducing cell-cycle progression and losing the control of ROCK/LIMK pathway, and down-regulates ATG7, decreasing the autophagic cell death induced by CAB in PRL- and GH-secreting PitNET; 7) the reduced expression of miR-145-5p stimulates the TPT1 protein resulting in decreased DNA repair, increased cell migration and invasion and reduced apoptosis and autophagy. D2DR, dopamine receptor type 2; PKB, protein-kinase B; FLNA, filamin A; ROCK, Rho-associated protein kinase; LIMK, LIM kinase; ATG7, Autophagy Related 7 protein; TPT1, translationally controlled tumor protein. Created with BioRender.com.

Text mining of the figure suggests these Homo sapiens genes: FLNA, RHO, TGFBR1, SMAD7, ATG7, TGFBR2, SMAD2, SMAD3, TPT1
Text mining of the figure suggests these Mus musculus genes: cab, Das, Flna, Rho, Tgfbr1, Smad7, Atg7, Tgfbr2, Smad2, Smad3
